Reaction: Glutamyl-Threonyl-Lysine (MNXM744721) [side 1] = Glutamyl-Threonyl-Lysine (MNXM744721) [side 2]
Mass and charge balanced. Transport between compartments.
Compounds:
- Glutamyl-Threonyl-Lysine (MNXM744721; biggM:gluthrlys), C15H28N4O7, charge 0, SMILES C[C@@H](O)[C@H](NC(=O)[C@H](N)CCC(=O)[O-])C(=O)N[C@H](CCCC[NH3+])C(=O)O

The same reaction in each source database:
- BiGG: Glutamyl-Threonyl-Lysine [model boundary] = Glutamyl-Threonyl-Lysine [extracellular]

Names: Exchange of GluThrLys

Source identifiers: BiGG EX_gluthrlys_e
MetaNetX MNXR156786
